GntR regulon
Chromohalobacter salexigens DSM 3043, RegPrecise 3

Biological process: Gluconate utilization
Effector: Gluconate
Regulator family: LacI
Regulator locus tag: Csal_0927
Regulog: GntR - Oceanospirillales/Alteromonadales
Regulator type: Transcription factor
Regulation mode: repressor
Size: 3 genes in 3 operons
Method: comparative genomics reconstruction; positions are relative to the first gene's start codon

Regulated operons:
- gntR. Site: GAACGTTACCGCTAACATCG at -53 (score 5.6). Genes: gntR (Csal_0927): Gluconate utilization transcriptional regulator GntR, LacI family.
- gntU. Sites: GAATGTTACCGGTAACATTC at -107 (score 6.3); CCTCGTTGCCGGTCGCGCCT at -40 (score 4.5). Genes: gntU (Csal_0925): Low-affinity gluconate transporter.
- gntK. Site: AGGCGCGACCGGCAACGAGG at -69 (score 4.5). Genes: gntK (Csal_0926): Thermoresistant gluconokinase (EC 2.7.1.12).
